EC 1.1.1.16: galactitol 2-dehydrogenase

Reaction catalysed:
- galactitol + NAD(+) = keto-D-tagatose + NADH + H(+)
Comments:
- Also converts other alditols containing an L-threo-configuration adjacent to a primary alcohol group into the corresponding sugars.
- The enzyme from Agrobacterium rubrum C58 is part of D-altritol and galactitol degradation pathways.
Class: Oxidoreductases (EC 1.-.-.-) > Acting on the CH-OH group of donors (EC 1.1.-.-) > With NAD(+) or NADP(+) as acceptor (EC 1.1.1.-)
Rhea reactions: galactitol + NAD(+) = keto-D-tagatose + NADH + H(+) (RHEA:20685)
Cofactors recorded on its proteins: Mg(2+) (1)
Pathways recorded on its proteins:
- Carbohydrate metabolism (1)

Swiss-Prot proteins (3 in 3 organisms):
- Agrobacterium fabrum (strain C58 / ATCC 33970) (Agrobacterium tumefaciens (strain C58)): Atu3164 (A9CES4)
- Cereibacter sphaeroides (Rhodobacter sphaeroides): polS (Q59787)
- Rhizobium johnstonii (strain DSM 114642 / LMG 32736 / 3841) (Rhizobium leguminosarum bv. viciae): gdh (Q1MLL4)
